Caption: Cytokinin homeostasis maintenance pathway involving in situ cytokinin biosynthesis (catalyzed by ATP-ADP IPTs and tRNA-IPTs), activation (catalyzed by specific phosphoribohydrolases encoded by LOG genes), irreversible inactivation (catalyzed by N-glucosyltransferases), reversible inactivation (catalyzed by O-glucosyltransferases), reactivation (catalyzed by β-glucosidases) and irreversible degradation (catalyzed by cytokinin oxidase/dehydrogenases). Cytokinin oxidase/dehydrogenases substrates are highlighted in red (Modified from ; ; ).
Paper: Killing two birds with a single stone—genetic manipulation of cytokinin oxidase/dehydrogenase (CKX) genes for enhancing crop productivity and amelioration of drought stress response. Aman Sharma, et al. Front Genet. 2022;13:941595. PMC9340367, F1
Pathway figure: Killing two birds with a single stone—genetic manipulation of cytokinin oxidase/dehydrogenase (CKX) genes for enhancing crop productivity and amelioration of drought stress response
